# formamidase
KEGG ortholog K28761
Symbol: amiF
EC: 3.5.1.49

Reactions catalysed:
- Formamide + H2O <=> Formate + Ammonia (R00524)

Pathways:
- Cyanoamino acid metabolism (map00460)
- Glyoxylate and dicarboxylate metabolism (map00630)
- Nitrogen metabolism (map00910)
- Carbon metabolism (map01200)

Functional classification:
- Enzymes > 3. Hydrolases > 3.5  Acting on carbon-nitrogen bonds, other than peptide bonds > 3.5.1  In linear amides > 3.5.1.49  formamidase

Cross-references:
- COG: COG0388
- GO: 0004328

References:
- Skouloubris S et al. The AmiE aliphatic amidase and AmiF formamidase of Helicobacter pylori: natural evolution of two enzyme paralogues. Mol Microbiol 40:596-609 (2001) PMID:11359566
